# Trim3 (tripartite motif-containing 3)

Organism: Mus musculus
Source: UbiBrowser, known E3 ligase substrates

E3 family: RING

Substrates (1):
- Tlr3 (toll-like receptor 3): TRIM3 mediates K63-linked polyubiquitination of TLR3 at K831, which is enhanced following poly(I:C) stimulation; PMID 32878999
